MNXR163006: Hydroxylation of torasemide to torasemide-M3 in hepatocytes

Reaction: H(+) + O2 + NADPH + torasemide = NADP(+) + 4'-hydroxy torasemide + H2O
Mass and charge balanced.
Compounds:
- H(+) (MNXM1; mnx:PROTON), H, charge 1, SMILES [H+]
- O2 (MNXM735438; chebi:15379), O2, charge 0, SMILES O=O
- NADPH (MNXM738702; chebi:57783), C21H26N7O17P3, charge -4, SMILES NC(=O)C1=CN([C@@H]2O[C@H](COP(=O)([O-])OP(=O)([O-])OC[C@H]3O[C@@H](N4C=NC5=C4N=CN=C5N)[C@H](OP(=O)([O-])[O-])[C@@H]3O)[C@@H](O)[C@H]2O)C=CC1
- torasemide (MNXM87473; chebi:9637), C16H20N4O3S, charge 0, SMILES CC1=CC=CC(NC2=C(S(=O)(=O)NC(=O)NC(C)C)C=NC=C2)=C1
- NADP(+) (MNXM5; chebi:58349), C21H25N7O17P3, charge -3, SMILES NC(=O)C1=CC=C[N+]([C@@H]2O[C@H](COP(=O)([O-])OP(=O)([O-])OC[C@H]3O[C@@H](N4C=NC5=C4N=CN=C5N)[C@H](OP(=O)([O-])[O-])[C@@H]3O)[C@@H](O)[C@H]2O)=C1
- 4'-hydroxy torasemide (MNXM744921; chebi:155915), C16H20N4O4S, charge 0, SMILES CC1=C(O)C=CC(NC2=C(S(=O)(=O)NC(=O)NC(C)C)C=NC=C2)=C1
- H2O (WATER; mnx:WATER), H2O, charge 0, SMILES [H]O[H]

The same reaction in each source database:
- BiGG TMDM3hr (Hydroxylation of torasemide to torasemide-M3 in hepatocytes): H2O H2O + Nicotinamide adenine dinucleotide phosphate + Torasemide-M3 = H+ + Nicotinamide adenine dinucleotide phosphate - reduced + O2 O2 + Torasemide
